A KEGG ortholog group

Functional classification:
- KEGG Orthology (KO) > Brite Hierarchies > Protein families: metabolism > Peptidases and inhibitors
- KEGG Orthology (KO) > Brite Hierarchies > Protein families: genetic information processing > Ubiquitin system
- Enzymes > 3. Hydrolases > 3.4  Acting on peptide bonds (peptidases) > 3.4.19  Omega peptidases > 3.4.19.12  ubiquitinyl hydrolase 1
- Peptidases and inhibitors > Cysteine peptidases > Family C85
- Ubiquitin system > Deubiquitinating enzyme (DUB) > Ubiquitin-specific proteases (UBPs) > OTU

The ortholog described above: OTU domain-containing protein 3
KEGG ortholog K13717
Symbol: OTUD3
EC: 3.4.19.12

Genes in model organisms:
- Homo sapiens (human): OTUD3
- Mus musculus (house mouse): Otud3
- Arabidopsis thaliana (thale cress): AT5G67170
- Rattus norvegicus (rat): Otud3
- Danio rerio (zebrafish): otud3
- Oryza sativa japonica (Japanese rice): 4337352

Cross-references:
- GO: 0004843

References:
- Seki N et al. Characterization of cDNA clones in size-fractionated cDNA libraries from human brain. DNA Res 4:345-9 (1997) PMID:9455484
- Mevissen TE et al. OTU deubiquitinases reveal mechanisms of linkage specificity and enable ubiquitin chain restriction analysis. Cell 154:169-84 (2013) doi:10.1016/j.cell.2013.05.046
